Predicted human protein complexes, hu.MAP 2.0, confidence level 5 of 5 (1 is the highest)

Complex 05685: CELF1, CELF2
Complex 05688: PLPPR1, PLPP3, PLPP2
Complex 05689: LRRC47, PLBD2
Complex 05691: RPS21, CDR2L, RPSA, RPSAP58
Complex 05693: HEPACAM2, CADM4, CD69
Complex 05694: KIAA0232, FOXD4L6, HSPBAP1, CGRRF1, FOXD2
Complex 05696: TMEM248, TMEM186, ZDHHC21, SIGMAR1, TSPAN5, IMMP1L, NAT8L, RDH11, RDH12
Complex 05697: C1orf198, ARHGEF1, DAAM1, DAAM2, RTKN2, RHOA, RHOC, RHOD
Complex 05699: SLC4A2, SRARP
Complex 05706: C2orf88, PRKAR1B, PRKAR1A, GPR161, AKAP3
Complex 05708: HMG20B, PHF21A, SFMBT1, HMG20A, KDM1A, RCOR1, BMP10, RCOR3, RCOR2, ECE2, GSE1
Complex 05709: SPOCK1, GTF2E2, HDGFL2, NHSL1
Complex 05712: HEATR6, USF1, EIF1
Complex 05717: MLST8, PDS5A, MTOR
Complex 05718: PADI1, PADI4, PADI3
Complex 05725: CTPS1, TIGD3, AP1B1, CTPS2, GMIP, SNX3
Complex 05726: TIMM8B, ABHD11, TIMM8A, YBEY, PDYN
Complex 05731: RBM10, RSRC2, CDC5L, MSH6, MEA1, MSH2
Complex 05738: SLC25A22, SLC25A18, TIMM17B, CCDC47
Complex 05740: GPATCH2L, CSNK2A2, GPATCH2, ZNF687, ZNF592, ZMYND8, CDK11B, FBRSL1, PHRF1, HAGHL, ARK2N, VSX1, HLX
Complex 05746: REX1BD, PSMD7, BRAT1
Complex 05752: NR2E1, DCAF6
Complex 05753: BACH2, FOSL2
Complex 05758: CABCOCO1, CEMIP2, CHST3, CRP
Complex 05762: TMEM63B, POLR2J2, RPRD1B, POLR2C, POLR2E, POLR2A, POLR2K, POLR2B, RECQL5, POLR2J, POLR2G, POLR2I, POLR2H, POLR2L, RPRD1A, POLR2F, POLR2D, RNGTT, RPAP2, MYZAP, RPRD2, CTDP1, MCFD2, GPN3, GPN2, GPN1, COA1, OR4K3
Complex 05769: ITLN1, ITLN2, NACC1, ELOA
Complex 05771: SLX4IP, ERCC1, ERCC4, SLX4, XPA
Complex 05775: GALNT12, MARCHF5, GALNT4, PIANP, LAMP3
Complex 05776: NXF2;NXF2B, ZC3HC1, LNX1
Complex 05784: SELENOS, ERGIC1
Complex 05789: MAN2B2, ERO1B, FBXO6, FUCA2, SGSH, H6PD
Complex 05792: ZNF518B, TCF7L2, IKZF5, PEX14, AHDC1, MIB2
Complex 05803: SESTD1, FLAD1, MARCO, LPP
Complex 05805: TIMM10B, TIMM29, AGK
Complex 05808: ARRB1, BRPF1, WARS2, IRF9, SAG
Complex 05814: CTNND1, CTNNB1, CDH11, ARVCF, CDH24, PKP4, CDH5, CDH8
Complex 05817: ATP7A, COG1, COG4, COG6, COG3, COG7, COG2, COG8, COG5
Complex 05820: GLUD2, PDCD6, GLUD1, ALDOB, CTSB
Complex 05822: WDR53, GLO1, NACA, HPF1, TXN
Complex 05825: ZSCAN32, ZSCAN16, ZSCAN22, ZKSCAN2, ZSCAN30, ZNF266, ZNF394, TES